Numbl (MGI:MGI:894702)
GO-CAM causal activity model. Organism: Mus musculus.

Annotated activities:
- Numbl acts causally upstream of or within forebrain development [mutant phenotype: PMID 14687546]
- Numbl acts causally upstream of or within neuroblast proliferation (occurs in nervous system; acts on population of neuroblast (sensu Vertebrata)) [genetic interaction: PMID 12410312]
- Numbl acts causally upstream of or within adherens junction organization [genetic interaction: PMID 17589506]
- Numbl acts causally upstream of or within axonogenesis (occurs in sensory neuron) [mutant phenotype: PMID 15598981]
- Numbl acts causally upstream of or within nervous system development [mutant phenotype: PMID 14687546]
Other statements:
- Numbl (located in cytoplasm (part of sensory neuron)) [direct assay: PMID 15598981]
- Numbl (located in cytoplasm) [direct assay: PMID 10551880]
- Numbl (located in cytoplasm) [direct assay: PMID 9169836]